Seckel syndrome
Organism: Homo sapiens
Source: DisGeNet, disease

Members (9):
ATR, ATRIP, CENPE, CEP152, CPAP, PCNT, PLK4, RBBP8, TRAIP